Reaction: ubiquinol-10 (MNXM1108515) [side 1] + Alpha-tocopheryl quinone (MNXM119057) [side 2] = ubiquinone-10 (MNXM1364539) [side 1] + Alpha-tocopheryl hydroquinone (MNXM166990) [side 2]
Mass and charge balanced. Transport between compartments.

The same reaction in each source database:
- BiGG: Ubiquinol-10 [mitochondrion] + Alpha-tocopheryl quinone [cytosol] = Ubiquinone-10 [mitochondrion] + Alpha-tocopheryl hydroquinone [cytosol]
- VMH: ubiquinone-10 [mitochondrion] + alpha-tocopheryl hydroquinone [cytosol] => Ubiquinol-10 [mitochondrion] + alpha-tocopheryl quinone [cytosol]

Names: HMR 6500

Source identifiers: BiGG HMR_6500, VMH HMR_6500
MetaNetX MNXR158829
